Metabolic Biomarkers in Heart Failure
Metabolic Biomarkers in Heart Failure. Chonyang L. Albert, et al. Heart Fail Clin. ;14(1):109-118. PMC5708887, Figure 5

From Tang WHW, Wang Z, Fan Y, et al. Prognostic value of elevated levels of intestinal microbe-generated metabolite trimethylamine-N-oxide in patients with heart failure: refining the gut hypothesis. J. Am. Coll. Cardiol. 2014;64:1908–14; with permission. Abbreviations: PC, phosphatidylcholine; TMA, trimethylamine; TMAO, trimethylamine N-oxide; FMO, flavin monooxygenase; O, oxidation.
